Curated chemical-gene interactions, Comparative Toxicogenomics Database
Organism: Homo sapiens

The compound results in decreased activity of protein:
- ACHE (PMID 8658539)
- PARK7 (PMID 36842454)

The compound results in increased activity of protein:
- ESR1 (PMID 15064155)
- NR4A2 (PMID 20143881)

Interactions in context:
- the compound inhibits the reaction [Dihydrotestosterone results in increased expression of AR mRNA] (PMID 21310686)

Compound: pirimiphos methyl (MeSH C014153)
